2 reactions in ModelSEED biochemistry, ordered through shared intermediates.

1. rxn14077 | putrescine:pyruvate aminotransferase | Pyruvate + Putrescine <=> L-Alanine + 4-Aminobutanal | EC 2.6.1.-, 2.6.1.113, 2.6.1.29; dG'0 0.6 +/- 0.5 kcal/mol (eQuilibrator)
2. rxn01851 | 4-aminobutanal:NAD+ 1-oxidoreductase | H2O + NAD + 4-Aminobutanal => NADH + 2 H+ + GABA | EC 1.2.1.-, 1.2.1.19, 1.2.1.3; dG'0 -11.2 +/- 0.6 kcal/mol (eQuilibrator)

These steps belong to the MetaCyc pathway putrescine degradation V.
Classes: Putrescine Degradation; Amine and Polyamine Degradation; Degradation/Utilization/Assimilation